Organism: Alkalilimnicola ehrlichii (strain ATCC BAA-1101 / DSM 17681 / MLHE-1)

Member: Thymidylate synthase, gene thyA (Mlg_0371), UniProt Q0ABR1, EC 2.1.1.45
  dUMP + (6R)-5,10-methylene-5,6,7,8-tetrahydrofolate = 7,8-dihydrofolate + dTMP [RHEA:12104]
  Location: Cytoplasm
  Function: Catalyzes the reductive methylation of 2'-deoxyuridine-5'-monophosphate (dUMP) to 2'-deoxythymidine-5'-monophosphate (dTMP) while utilizing 5,10-methylenetetrahydrofolate (mTHF) as the methyl donor and reductant in the reaction, yielding dihydrofolate (DHF) as a by-product. This enzymatic reaction provides an intracellular de novo source of dTMP, an essential precursor for DNA biosynthesis.
  Evidence for the pathway: by sequence model

Pathway: dTTP biosynthesis (pyrimidine metabolism) in Alkalilimnicola ehrlichii (strain ATCC BAA-1101 / DSM 17681 / MLHE-1).
